# 1,2-Dichloroethanol
KEGG compound C20305

Properties:
Formula: C2H4Cl2O
Exact mass: 113.9639
Mol weight: 114.96

Pathways:
Chemical carcinogenesis - DNA adducts (map05204)

Cross-references:
CAS: 74054-85-6
PubChem: 163312043
